(Gal)2 (GlcNAc)4 (Man)3 (Neu5Gc)1
KEGG glycan G02191

## Properties
* Mass: 1948.8
* Composition: (Gal)2 (GlcNAc)4 (Man)3 (Neu5Gc)1

## Cross-references
* CCSD
* GlyTouCan: G46998LN
* JCGGDB: JCGG-STR009266
